Organism: Saccharomyces cerevisiae S288C

Components:
MGM1 (Dynamin-like GTPase MGM1, mitochondrial, UniProt P32266)
FZO1 (Mitofusin FZO1, UniProt P38297)
UGO1 (Mitochondrial fusion and transport protein UGO1, UniProt Q03327)

Evidence: biological system reconstruction evidence based on inference from background scientific knowledge used in manual assertion (ECO:0005547)
References: PMID 19237599, PMID 12566426, PMID 15087460

Complex: FZO1-MGM1-UGO1 complex
Complex Portal accession: CPX-161

Spans the outer and inner membranes of mitochondria and mediates fusion of membranes. Required to control mitochondria shape, maintain mitochondrial DNA and plays a role in mitochondrial membrane fusion.

Gene Ontology: mitochondrial outer membrane fusion (GO:1990626); mitochondrial inner membrane fusion (GO:1990627); mitochondrion (GO:0005739)